MNXR129371: 2-oxoaldehyde dehydrogenase (NAD(+))

Reaction: pyruvate + Reduced 3-acetylpyridine-adenine dinucleotide = methylglyoxal + 3-Acetylpyridine-adenine dinucleotide + H2O
Not balanced or not checked.
EC numbers: 1.2.1.23 (2-oxoaldehyde dehydrogenase (NAD(+)))

The same reaction in each source database:
- SABIO-RK 10027: H2O + Methylglyoxal + 3-Acetylpyridine-adenine dinucleotide = Pyruvate + H+ + Reduced 3-acetylpyridine-adenine dinucleotide
